Pathway figure: Schematically representing the signal transduction and biological activities induced by androgen in ER-negative breast cancer cells
Paper: Integrins and Actions of Androgen in Breast Cancer. Chung-Che Tsai, et al. Cells. 2023 Sep;12(17). PMC10486718, F2
Possible Homo sapiens genes, matched automatically to the figure's text: EGF, TLN1, SGK1, RAC1, SRC, SMAD2, SMAD3, PAK1

Caption: Schematically representing the signal transduction and biological activities induced by androgen in ER-negative breast cancer cells. Activation of iAR by DHT stimulates ERK1/2-mediated cell proliferation either directly or through cross-talk with EGFRs. Additionally, DHT binding to integrin αvβ3 activates the FAK/ERK1/2 signaling pathway, resulting in phosphorylated ERK1/2 translocation to the nucleus and subsequent cell proliferation. The association of iAR, PI3K, and Src induced by R1881 leads to cell motility through the FAK/Akt/paxillin signaling pathway. The function of mAR activated by TAC is similar to that in ER-positive breast cancer cells. Without AR-driven signaling, EGFR enhances cell motility and proliferation by triggered Rac1/PI3K/Akt/PAK1 signaling and Src/ERK1/2 signaling, respectively. Integrin α3β1 or β1 can direct activate PI3K/Akt signaling to regulate cell motility. After binding of TGF-βR with TGF-β, integrin αv phosphorylates Smad2/3 to increase cell motility. The red arrows indicate integrin α3β1/PI3K/Akt/BRN2 pathway; The blue arrows indicate EGF/EGFR/Src/ERK1/2 pathway
